Organism: Arabidopsis thaliana
Source: PlantGSEA

Genes (104):
BGLU13, CCoAOMT1, AT4G16270, CYP98A8, BGLU15, PRXCB, AT3G47050, AT4G11290, AT4G33420, AT5G17820, PAL3, ACOS5, RHS18, AT1G34510, AT2G39040, AT1G30870, AT5G40150, BGLU40, PRXCA, PAL1, UGT72E3, AT5G51890, AT5G64110, UGT84A2, AT4G30170,
AT4G05160, AT5G58390, AT3G03670, AT2G37130, AT2G43480, CCR2, AT1G24735, RHS19, CYP98A3, CYP84A4, AT5G15180, RCI3, AT4G36430, AT4G37520, 4CL3, AT3G28200, AT1G24110, AT1G49570, 4CL5, AT5G19880, AT2G34060, AT1G71695, ALDH2C4, AT3G01190, C4H,
AT5G14130, AT2G24800, AT2G18140, AT5G58400, AT1G68850, FAH1, AT2G18150, AT1G44970, AT5G64120, BGLU44, CAD5, PER4, 4CL1, PER64, TSM1, AT3G47000, ATCAD4, AT2G38390, PAL4, AT2G18980, AT3G49960, AT4G31760, AT4G37530, AT5G06730, BXL2,
AT4G08780, PA2, AT3G21770, AT4G26010, AT1G14550, 4CL2, AT5G47000, AT5G24070, AT2G41480, CCR1, SNG1, Prx37, CYP98A9, AT5G66390, AT5G64100, UGT72E2, AT5G19890, BGLU17, BGLU12, AT3G17070, PRX52, AT4G17690, UGT72E1, AT2G22420, SCPL19,
AT2G38380, PAL2, PRXR1, AT1G20480

Phenylpropanoid biosynthesis

Gene set: KEGG_PHENYLPROPANOID_BIOSYNTHESIS
Phenylpropanoids are a group of plant secondary metabolites derived from phenylalanine and having a wide variety of functions both as structural and signaling molecules. Phenylalanine is first converted to cinnamic acid by deamination. It is followed by hydroxylation and frequent methylation to generate coumaric acid and other acids with a phenylpropane (C6-C3) unit. Reduction of the CoA-activated carboxyl groups of these acids results in the corresponding aldehydes and alcohols. The alcohols are called monolignols, the starting compounds for biosynthesis of lignin.
Authors: Liming Lai and Xijin Ge
Collection: KEGG
